microRNA: bta-miR-483
Species: Bos taurus
Database: miRTarBase
Content: experimentally tested microRNA to target interactions; genes are those of the organism named

Weak evidence from RNA-seq, qRT-PCR, PMID 32933085 (1):
- LEP (leptin)
